Reaction: D-alanine + (2R)-hydroxybutanoate + ATP = D-Alanyl-D-2-hydroxybutanoate + ADP + phosphate
Not balanced or not checked.

The same reaction in each source database:
- SABIO-RK: ATP + D-Alanine + D-2-Hydroxybutanoate = ADP + Phosphate + D-Alanyl-D-2-hydroxybutanoate

Names: D-alanine--D-alanine ligase
EC numbers: 6.3.2.4 (D-alanine--D-alanine ligase)
Source identifiers: SABIO-RK 9625
MetaNetX MNXR133853
